MNXR206839: reaction in the MetaNetX namespace

Reaction: D-glucuronate + SCH 57871 = SCH 57871 Glucuronide + H2O
Mass and charge balanced.

The same reaction in each source database:
- VMH SCH_57871_GLC_GLCAASE: Water + SCH 57871 Glucuronide => D-glucuronate + SCH 57871
- VMH SCH_57871_GLC_GLCAASEe: Water + SCH 57871 Glucuronide => D-glucuronate + SCH 57871
- VMH SCH_57871_GLC_GLCAASEepp: Water + SCH 57871 Glucuronide => D-glucuronate + SCH 57871
